Organism: Mus musculus (Mouse)

Sub-pathway: pyridoxal 5'-phosphate from pyridoxal
Step 1 of 1: Pyridoxal kinase, gene Pdxk, UniProt Q8K183, EC 2.7.1.35
  pyridoxal + ATP => pyridoxal 5'-phosphate + ADP + H(+) [RHEA:10224]
  pyridoxamine + ATP => pyridoxamine 5'-phosphate + ADP + H(+) [RHEA:25104]
  pyridoxine + ATP => pyridoxine 5'-phosphate + ADP + H(+) [RHEA:25108]
  Cofactors: Zn(2+), Mg(2+)
  Regulation: Activity is increased in the presence of K(+)or Na(+).
  Location: Cytoplasm, cytosol
  Function: Catalyzes the phosphorylation of the dietary vitamin B6 vitamers pyridoxal (PL), pyridoxine (PN) and pyridoxamine (PM) to form pyridoxal 5'-phosphate (PLP), pyridoxine 5'-phosphate (PNP) and pyridoxamine 5'-phosphate (PMP), respectively (By similarity). PLP is the active form of vitamin B6, and acts as a cofactor for over 140 different enzymatic reactions (By similarity).
  Evidence for the pathway: by similarity

Sub-pathway: pyridoxamine 5'-phosphate from pyridoxamine
Step 1 of 1: Pyridoxal kinase, gene Pdxk, UniProt Q8K183, EC 2.7.1.35
  pyridoxal + ATP => pyridoxal 5'-phosphate + ADP + H(+) [RHEA:10224]
  pyridoxamine + ATP => pyridoxamine 5'-phosphate + ADP + H(+) [RHEA:25104]
  pyridoxine + ATP => pyridoxine 5'-phosphate + ADP + H(+) [RHEA:25108]
  Cofactors: Zn(2+), Mg(2+)
  Regulation: Activity is increased in the presence of K(+)or Na(+).
  Location: Cytoplasm, cytosol
  Function: Catalyzes the phosphorylation of the dietary vitamin B6 vitamers pyridoxal (PL), pyridoxine (PN) and pyridoxamine (PM) to form pyridoxal 5'-phosphate (PLP), pyridoxine 5'-phosphate (PNP) and pyridoxamine 5'-phosphate (PMP), respectively (By similarity). PLP is the active form of vitamin B6, and acts as a cofactor for over 140 different enzymatic reactions (By similarity).
  Evidence for the pathway: by similarity

Sub-pathway: pyridoxal 5'-phosphate from pyridoxamine 5'-phosphate
Step 1 of 1: Pyridoxine-5'-phosphate oxidase, gene Pnpo, UniProt Q91XF0, EC 1.4.3.5
  pyridoxamine 5'-phosphate + O2 + H2O => pyridoxal 5'-phosphate + H2O2 + NH4(+) [RHEA:15817]
  pyridoxine 5'-phosphate + O2 => pyridoxal 5'-phosphate + H2O2 [RHEA:15149]
  Cofactors: FMN
  Function: Catalyzes the oxidation of either pyridoxine 5'-phosphate (PNP) or pyridoxamine 5'-phosphate (PMP) into pyridoxal 5'-phosphate (PLP).
  Evidence for the pathway: by similarity

Sub-pathway: pyridoxine 5'-phosphate from pyridoxine
Step 1 of 1: Pyridoxal kinase, gene Pdxk, UniProt Q8K183, EC 2.7.1.35
  pyridoxal + ATP => pyridoxal 5'-phosphate + ADP + H(+) [RHEA:10224]
  pyridoxamine + ATP => pyridoxamine 5'-phosphate + ADP + H(+) [RHEA:25104]
  pyridoxine + ATP => pyridoxine 5'-phosphate + ADP + H(+) [RHEA:25108]
  Cofactors: Zn(2+), Mg(2+)
  Regulation: Activity is increased in the presence of K(+)or Na(+).
  Location: Cytoplasm, cytosol
  Evidence for the pathway: by similarity

Sub-pathway: pyridoxal 5'-phosphate from pyridoxine 5'-phosphate
Step 1 of 1: Pyridoxine-5'-phosphate oxidase, gene Pnpo, UniProt Q91XF0, EC 1.4.3.5
  pyridoxamine 5'-phosphate + O2 + H2O => pyridoxal 5'-phosphate + H2O2 + NH4(+) [RHEA:15817]
  pyridoxine 5'-phosphate + O2 => pyridoxal 5'-phosphate + H2O2 [RHEA:15149]
  Cofactors: FMN
  Evidence for the pathway: by similarity

Pathway: pyridoxal 5'-phosphate salvage (cofactor metabolism) in Mus musculus (Mouse).
